MNXR191538: dihydrodaidzein reductase

Reaction: (S)-Dihydrodaidzein (MNXM11374) + H(+) (MNXM1) + NADPH (MNXM738702) = NADP(+) (MNXM5) + (3R,4S)-tetrahydrodaidzein (MNXM97362)
Mass and charge balanced.
EC numbers: 1.3.1.-

The same reaction in each source database:
- ModelSEED rxn23386 (dihydrodaidzein reductase; RXN-13101.c): NADPH + H+ + (S)-4',7-dihydroxyisoflavanone = NADP + (3R,4S)-tetrahydrodaidzein
